MNXR115962: histone acetyltransferase

Reaction: acetyl-CoA (MNXM1104266) + a [histone]-L-lysine (MNXM729234) = H(+) (MNXM1) + N(6)-acetyl-L-lysine residue (MNXM726992) + CoA (MNXM727276)
Mass and charge balanced.
Compounds:
- acetyl-CoA (MNXM1104266; chebi:57288), C23H34N7O17P3S, charge -4, SMILES CC(=O)SCCNC(=O)CCNC(=O)[C@H](O)C(C)(C)COP(=O)([O-])OP(=O)([O-])OC[C@H]1O[C@@H](N2C=NC3=C2N=CN=C3N)[C@H](O)[C@@H]1OP(=O)([O-])[O-]
- a [histone]-L-lysine (MNXM729234; metacycM:Histone-L-lysine), C6H13N2O*2, charge 1, SMILES [*]N[C@@H](CCCC[NH3+])C([*])=O
- H(+) (MNXM1; mnx:PROTON), H, charge 1, SMILES [H+]
- N(6)-acetyl-L-lysine residue (MNXM726992; chebi:61930), C8H14N2O2*2, charge 0, SMILES [*]N[C@@H](CCCCNC(C)=O)C([*])=O
- CoA (MNXM727276; chebi:57287), C21H32N7O16P3S, charge -4, SMILES CC(C)(COP(=O)([O-])OP(=O)([O-])OC[C@H]1O[C@@H](N2C=NC3=C2N=CN=C3N)[C@H](O)[C@@H]1OP(=O)([O-])[O-])[C@@H](O)C(=O)NCCC(=O)NCCS
EC numbers: 2.3.1.48 (histone acetyltransferase)

The same reaction in each source database:
- MetaCyc HISTONE-ACETYLTRANSFERASE-RXN: acetyl-CoA + a [histone]-L-lysine => a [histone]-N6-acetyl-L-lysine + coenzyme A + H+
